Signaling by PDGFRA extracellular domain mutants

Organism: Homo sapiens
Source: Reactome R-HSA-9673770

Parent pathway: Signaling by PDGFR in disease

Mutations in the extracellular domain of receptor tyrosine kinases like PDGRFA have the potential to interfere with glycosylation, which is required for proper trafficking to the cell surface. Versions of PDGFRA bearing mutations in the extracellular domain have been identified in some cancers, and while some of these are inactive, some have also been shown to signal constitutively from the endoplasmic reticulum (Ip et al, 2018; Velghe et al, 2014; Ozawa et al, 2010; Paugh et al, 2013; Clarke et al, 2003). PDGFRA Y288C carries a mutation in the extracellular domain of the receptor that prevents the normal trafficking of the protein to the plasma membrane. PDGFRA Y288C is trapped in the endoplasmic reticulum membrane, from where it is able to signal constitutively in the absence of ligand (Ip et al, 2018). Similarly, a version of PDGFRA bearing an in-frame deletion of exons 8 and 9 has been identified in glioblastoma. The resulting protein is constitutively active in the absence of ligand despite the low fraction of protein expressed at the cell surface (Clarke et al, 2003; Ozawa et al, 2010).
PMID: 30389923, 23752188, 20889717, 23970477, 12569364

Steps in order:

1. Ligand-independent dimerization of PDGFRA extracellular domain mutants
Extracellular domain mutants of PDGFRA such as Y288C and PDGFRA del375-455 signal constitutively from intracellular compartments in the absence of stimulation by ligand (Clarke and Dirks, 2003; Ozawa et al, 2010; Paugh et al, 2013; Ip et al, 2018). Mislocalization of these proteins may result from inadequate glycosylation, trapping them in the endoplasmic reticulum, or rapid endocytosis from the plasma membrane.
Equation: 2 PDGFRA extracellular domain mutants => extracellular domain mutant PDGFRA dimers
Takes place in: endoplasmic reticulum membrane
Where:
  PDGFRA extracellular domain mutants = any of PDGFRA Y288C, PDGFRA Y375_K455del
  PDGFRA Y375_K455del: with Deletion of residues 375 to 455
  extracellular domain mutant PDGFRA dimers = any of PDGFRA Y288C dimer, PDGFRA del375-455 dimer
  PDGFRA Y288C dimer = complex of 2 PDGFRA Y288C
  PDGFRA del375-455 dimer = complex of 2 PDGFRA Y375_K455del
PMID: 30389923, 20889717, 12569364, 23970477
Next: step 7, step 2

2. Autophosphorylation of PDGFRA extracellular domain dimers
Constitutively active extracellular domain mutants of PDGFRA are trans-autophosphorylated at internal compartments in the absence of stimulation by ligand (Clarke and Dirks, 2003; Ozawa et al, 2010; Paugh et al 2013; Ip et al, 2018).
Equation: extracellular domain mutant PDGFRA dimers [endoplasmic reticulum membrane] + 22 ATP [cytosol] => 22 ADP [cytosol] + p-11Y PDGFRA extracellular domain dimers [endoplasmic reticulum membrane]
Enzyme or catalyst: extracellular domain mutant PDGFRA dimers [endoplasmic reticulum membrane], protein tyrosine kinase activity (EC 2.7.10.2)
Where:
  p-11Y PDGFRA extracellular domain dimers = any of p-11Y PDGFRA Y288C dimer, p-11Y PDGFRA del375-455 dimer
  p-11Y PDGFRA Y288C dimer = complex of 2 p-11Y PDGFRA Y288C
  p-11Y PDGFRA Y288C: with O4'-phospho-L-tyrosine at 1018, O4'-phospho-L-tyrosine at 572, O4'-phospho-L-tyrosine at 574, O4'-phospho-L-tyrosine at 720, O4'-phospho-L-tyrosine at 731, O4'-phospho-L-tyrosine at 742, O4'-phospho-L-tyrosine at 754, O4'-phospho-L-tyrosine at 762, O4'-phospho-L-tyrosine at 768, O4'-phospho-L-tyrosine at 988, O4'-phospho-L-tyrosine at 849
  p-11Y PDGFRA del375-455 dimer = complex of 2 p-11Y-PDGFRA Y375_K455del
  p-11Y-PDGFRA Y375_K455del: with Deletion of residues 375 to 455, O4'-phospho-L-tyrosine at 1018, O4'-phospho-L-tyrosine at 572, O4'-phospho-L-tyrosine at 574, O4'-phospho-L-tyrosine at 720, O4'-phospho-L-tyrosine at 731, O4'-phospho-L-tyrosine at 742, O4'-phospho-L-tyrosine at 754, O4'-phospho-L-tyrosine at 762, O4'-phospho-L-tyrosine at 768, O4'-phospho-L-tyrosine at 988, O4'-phospho-L-tyrosine at 849
PMID: 30389923, 20889717, 12569364, 23970477
Next: step 5, step 7, step 3

3. GRB2:SOS1 complex binds to PDGFRA extracellular domain dimers
PDGFRA Y288C and PDGFRA del375-455 signal through the RAS-MAPK kinase cascade, as assessed by the presence of phosphorylated MAPK3 and MAPK1 (ERK1 and ERK2, respectively) by Western blot analysis. Although it has not been examined in detail, it is likely this occurs through the recruitment of GRB:SOS as is the case for the wild-type receptor (Ozawa et al, 2010; Ip et al, 2018).
Equation: GRB2-1:SOS1 [cytosol] + p-11Y PDGFRA extracellular domain dimers [endoplasmic reticulum membrane] => p-11Y PDGFRA extracellular domain dimers:GRB2:SOS1 [endoplasmic reticulum membrane]
Where:
  GRB2-1:SOS1 = complex of GRB2-1, SOS1
  p-11Y PDGFRA extracellular domain dimers:GRB2:SOS1 = complex of GRB2-1:SOS1, p-11Y PDGFRA extracellular domain mutants
  p-11Y PDGFRA extracellular domain mutants = any of p-11Y PDGFRA Y288C dimer, p-11Y PDGFRA del375-455 dimer
PMID: 30389923, 20889717
Next: step 4

4. SOS-mediated nucleotide exchange on RAS downstream of PDGFRA extracellular domain dimers
SOS-mediated nucleotide exchange on RAS is likely promoted by extracellular domain mutants of PDGFRA, as evidenced by the increased levels of phosphorylated MAPK/ERK proteins, although the details have not been fully demonstrated (Ozawa et al, 2010; Ip et al, 2018).
Equation: p21 RAS:GDP [plasma membrane] + GTP [cytosol] => GDP [cytosol] + p21 RAS:GTP [plasma membrane]
Enzyme or catalyst: p-11Y PDGFRA extracellular domain dimers:GRB2:SOS1 [endoplasmic reticulum membrane], guanyl-nucleotide exchange factor activity (active unit: GRB2-1:SOS1)
Where:
  p21 RAS:GDP = complex of GDP, mature p21 RAS
  mature p21 RAS = any of S-Farn-Me-PalmS KRAS4A, S-Farn-Me PalmS NRAS, S-Farn-Me-2xPalmS HRAS, S-Farn-Me KRAS4B
  S-Farn-Me-PalmS KRAS4A: with S-farnesyl-L-cysteine methyl ester at 186, S-palmitoyl-L-cysteine at 180
  S-Farn-Me PalmS NRAS: with S-farnesyl-L-cysteine methyl ester at 186, S-palmitoyl-L-cysteine at 181
  S-Farn-Me-2xPalmS HRAS: with S-farnesyl-L-cysteine methyl ester at 186, S-palmitoyl-L-cysteine at 181, S-palmitoyl-L-cysteine at 184
  S-Farn-Me KRAS4B: with S-farnesyl-L-cysteine methyl ester at 185
  p21 RAS:GTP = complex of GTP, mature p21 RAS
PMID: 30389923, 20889717

5. PI3-kinase binds to PDGFRA extracellular domain dimers
PI3K-mediated signaling has been demonstrated downstream of PDGFRA Y288C and PDGFRA(del375-455) as assessed by the presence of phosphorylated AKT (Ozawa et al, 2010; Ip et al, 2018).
Equation: PI3K [cytosol] + p-11Y PDGFRA extracellular domain dimers [endoplasmic reticulum membrane] => p-11Y PDGFRA extracellular domain dimers:PI3K [endoplasmic reticulum membrane]
Where:
  PI3K = complex of PI3K-catalytic subunit, PI3K-regulatory subunit
  PI3K-catalytic subunit = any of PIK3CA, PIK3CB
  PI3K-regulatory subunit = any of PIK3R1, PIK3R2
  p-11Y PDGFRA extracellular domain dimers:PI3K = complex of PI3K, p-11Y PDGFRA extracellular domain mutants
PMID: 30389923, 20889717
Next: step 6

6. PI3K catalyses the phosphorylation of PIP2 to PIP3 downstream of PDGFRA extracellular domain dimers
Gain-of-function extracellular domain mutants of PDGFRA signal through the PI3K/AKT signaling pathway as assessed by the increase in phosphorylated AKT, although all the pathway steps have not been directly demonstrated (Ozawa et al, 2010; Ip et al, 2018).
Equation: PIP2 [plasma membrane] + ATP [cytosol] => PIP3 [plasma membrane] + ADP [cytosol]
Enzyme or catalyst: p-11Y PDGFRA extracellular domain dimers:PI3K [endoplasmic reticulum membrane], 1-phosphatidylinositol-4,5-bisphosphate 3-kinase activity (active unit: PI3K) (EC 2.7.1.153)
Where:
  PIP2 = 1-phosphatidyl-1D-myo-inositol 4,5-bisphosphate(5-)
  PIP3 = 1-phosphatidyl-1D-myo-inositol 3,4,5-trisphosphate(7-)
PMID: 30389923, 20889717

7. STAT binds to p-11Y PDGFRA extracellular domain dimers
STAT signaling is activated downstream of the PDGFRA Y288C extracellular domain mutant, similar to the wild-type receptor (Ip et al, 2018).
Equation: extracellular domain mutant PDGFRA dimers [endoplasmic reticulum membrane] + STAT1, STAT3 [cytosol] => p-11Y PDGFRA extracellular domain dimer:STAT [endoplasmic reticulum membrane]
Where:
  STAT1, STAT3 = any of STAT3, STAT1
  p-11Y PDGFRA extracellular domain dimer:STAT = complex of p-11Y PDGFRA extracellular domain mutants, STAT1, STAT3
PMID: 30389923

Members (12): GRB2, HRAS, KRAS, NRAS, PDGFRA, PIK3CA, PIK3CB, PIK3R1, PIK3R2, SOS1, STAT1, STAT3